# trimethylguanosine synthase
KEGG ortholog K14292
Symbol: TGS1
EC: 2.1.1.-

[Functional classification]
KEGG Orthology (KO) > Brite Hierarchies > Protein families: genetic information processing > Spliceosome
Spliceosome > Other splicing related proteins > Proteins involved in snRNP biogenesis > Other proteins involved in snRNP biogenesis

[Genes in model organisms]
Homo sapiens (human): TGS1
Mus musculus (house mouse): Tgs1
Drosophila melanogaster (fruit fly): Tgs1
Caenorhabditis elegans (nematode): tgs-1
Saccharomyces cerevisiae (budding yeast): TGS1
Arabidopsis thaliana (thale cress): AT1G30550, AT1G45231
Rattus norvegicus (rat): Tgs1
Danio rerio (zebrafish): tgs1
Schizosaccharomyces pombe (fission yeast): tgs1
Oryza sativa japonica (Japanese rice): 107276136

[Cross-references]
GO: 0071164

[References]
Monecke T et al. Structural basis for m7G-cap hypermethylation of small nuclear, small nucleolar and telomerase RNA by the dimethyltransferase TGS1. Nucleic Acids Res 37:3865-77 (2009) doi:10.1093/nar/gkp249
Hausmann S et al. Genetic and biochemical analysis of yeast and human cap trimethylguanosine synthase: functional overlap of 2,2,7-trimethylguanosine caps, small nuclear ribonucleoprotein components, pre-mRNA splicing factors, and RNA decay pathways. J Biol Chem 283:31706-18 (2008) doi:10.1074/jbc.M806127200
